# Arginine biosynthesis

Organism: Bacteria and Archaea
Source: COG database 2024

Orthologous groups:
- ArgC: N-acetyl-gamma-glutamylphosphate reductase (COG0002; category amino acid transport and metabolism; PDB 3DR3)
- ArgF: Ornithine carbamoyltransferase (COG0078; category amino acid transport and metabolism; PDB 1A1S)
- ArgG: Argininosuccinate synthase (COG0137; category amino acid transport and metabolism; PDB 1J1Z)
- ArgD: Acetylornithine aminotransferase/4-aminobutyrate aminotransferase/amino acid racemase (COG0160; category amino acid transport and metabolism; PMID 25243376, 33468590; PDB 1SF2)
- ArgH: Argininosuccinate lyase (COG0165; category amino acid transport and metabolism; PDB 1AOS)
- CarB: Carbamoylphosphate synthase large subunit (COG0458; category amino acid transport and metabolism, nucleotide transport and metabolism; PDB 1C30)
- CarA: Carbamoylphosphate synthase small subunit (COG0505; category amino acid transport and metabolism, nucleotide transport and metabolism; PDB 1C30)
- ArgB: N-acetylglutamate kinase (COG0548; category amino acid transport and metabolism; PDB 3S6G)
- ArgE: Acetylornithine deacetylase/Succinyl-diaminopimelate desuccinylase or related deacylase (COG0624; category amino acid transport and metabolism; PDB 1CG2)
- ArgA: N-acetylglutamate synthase or related acetyltransferase, GNAT family (COG1246; category amino acid transport and metabolism; PDB 2R98)
- ArgJ: Bifunctional glutamate N-acetyltransferase (ornithine transacetylase) ArgJ (COG1364; category amino acid transport and metabolism; PDB 1VRA)
- ArgD: Acetylornithine/succinyldiaminopimelate/putrescine aminotransferase (COG4992; category amino acid transport and metabolism; PDB 2E54)
